# Benign neoplasm of stomach
Organism: Homo sapiens
Source: DisGeNet, disease

Members (17):
1. APC, ATM, ATR, AXIN2, BRAF, CASP10, CDH1, ERBB2, ERBB3, FGFR2, IRF1, KLF6, MET, MUTYH, PIK3CA, POLE, UBR5